Acetoin production by Eubacterium limosum
Adaptive Laboratory Evolution of Eubacterium limosum ATCC 8486 on Carbon Monoxide. Seulgi Kang, et al. Front Microbiol. 2020;11:402. PMC7079680, F4

Acetoin production by Eubacterium limosum. (A) Metabolic pathway from CO to acetoin, in presence of the acetoin biosynthesis carrying plasmid. The constructed plasmid was transformed to ECO_acsA and the parental strain, which was named ECO_acsA_ACT and WT_ACT, respectively. The red arrow indicates CODH/ACS reaction encoded by acsA. (B) The production of acetoin by ECO_acsA_ACT (bluish green bar) and the WT_ACT (gray bar). The cells were anaerobically cultivated at 37°C in 150 mL anaerobic bottle containing 100 mL of the modified DSMZ 135 medium with 50 mL of headspace purged at a pressure of 200 kPa. Error bars indicate standard deviation of biological triplicates. Asterisks indicates as following: *: P-value ≤ 0.05.
